OptFlux repository model iLB1027: Citric Acid Cycle
Organism: an organism that the file does not name
3 reactions and 4 genes.
The model file names no subsystems; reactions are grouped by the subsystem or pathway that their identifiers have in BiGG, VMH, KEGG or MetaCyc, so a group may be only a fragment of its pathway.

1. Malate dehydrogenase (NAD), mitochondria, EC 1.1.1.299, 1.1.1.37
   NADH + Oxaloacetate + H+ <=> NAD+ + L-Malate  (mitochondrion)
   Genes: G_309596 or G_310652

2. Fumarase, mitochondrial, EC 4.2.1.2
   Fumarate + H2O <=> L-Malate  (mitochondrion)
   Genes: G_305816

3. Fumarase, cytosolic, EC 4.2.1.2
   Fumarate + H2O <=> L-Malate  (cytoplasm)
   Genes: G_306054